Mifepristone
Fundulus heteroclitus, Comparative Toxicogenomics Database, MeSH D015735

Interactions in context:
- Mifepristone inhibits the reaction [Hydrocortisone results in increased expression of CFTR mRNA] (PMID 17038445)
